Organism: Escherichia coli K-12 MG1655
Source: RegulonDB 14.5
Location: 2480638-2483339, reverse strand
Promoter sequences: the transcription start is the capital letter

Genes in order:
1. emrK (b2368): tripartite efflux pump membrane fusion protein EmrK
2. emrY (b2367): tripartite efflux pump membrane subunit EmrY

Transcription units:
- emrK, emrY, from promoter emrKp, start -109 from emrK, sequence attgcaaaagccacggtttagtcctctgttgttttttttgcacctcatttaaattaggccTccaacgttcctgggataatg; activated by FNR, EvgA-phosphorylated. Weak evidence, PMID 12754220, 29468195, 15686558.

Operon: emrKY
